clofedanol
Homo sapiens, Comparative Toxicogenomics Database, MeSH C010432

Clofedanol results in decreased activity of protein:
- KCNH2 (PMID 28551711)
